Participants:
- (Z)-1,2-dichloroethene [cis-1,2-dichloroethene]: CHEBI:28805; formula C2H2Cl2, charge 0; SMILES Cl/C=C\Cl
- AH2 [hydrogen donor]: CHEBI:17499; formula H2R, charge 0; SMILES [H]*[H]
- chloroethene: CHEBI:28509; formula C2H3Cl, charge 0; SMILES C=CCl
- chloride: CHEBI:17996; formula Cl, charge -1; SMILES [Cl-]
- A [hydrogen acceptor]: CHEBI:13193; formula R, charge 0; SMILES *
- H(+) [hydron]: CHEBI:15378; formula H, charge 1; SMILES [H+]
Reaction SMILES (left to right): Cl/C=C\Cl.[H]*[H]>>C=CCl.[Cl-].*.[H+]
Status: approved, chemically balanced.

Enzymes curated in Swiss-Prot (2 proteins, 2 organisms):
- Dehalococcoides mccartyi (strain ATCC BAA-2266 / KCTC 15142 / 195) (Dehalococcoides ethenogenes (strain 195)): tceA, Trichloroethene reductive dehalogenase (Q3ZAB8; physiological direction left-to-right; experimental; PMID:10671186, PMID:11097881)
- Dehalococcoides mccartyi (strain VS): vcrA, Chloroethene reductive dehalogenase (Q69GM4; physiological direction left-to-right; experimental; PMID:15294827)

Literature: PMID:15294827, PMID:10671186

These participants make up RHEA:67996: (Z)-1,2-dichloroethene + AH2 = chloroethene + chloride + A + H(+)
Cross-references: MetaCyc DCEREDCHLOR-RXN; KEGG R05503
